Pathway figure: Prolactin and endocrine therapy resistance in breast cancer: The next potential hope for breast cancer treatment
Paper: Prolactin and endocrine therapy resistance in breast cancer: The next potential hope for breast cancer treatment. Yuan Li, et al. J Cell Mol Med. 2021 Nov;25(22):10327-10348. PMC8581311, F2
Candidate Homo sapiens genes, from OCR of the figure and alias matching: TAM, ESR1, EGFR, FGFR1

Caption: Mechanisms of endocrine resistance in breast cancer cells. (A) Mechanisms of tamoxifen (TAM) resistance may involve the loss of oestrogen receptor (ER) alpha expression, which can be achieved by methylation of CpG islands or histone deacetylase activity in the ESR1 promoter. Tamoxifen‐resistant growth is also stimulated by the upregulation of growth factor signalling pathways (HER2, IGF‐IR and FGFR) and subsequent activation of the mitogen‐activated protein kinase (MAPK) cascade or phosphoinositide 3‐kinase (PI3K) pathway. Finally, tamoxifen has even been shown to stimulate the growth of breast cancer cells when bound to certain coactivators, such as AIB1, and this is especially true in HER2‐expressing cells. (B) The mechanisms of aromatase inhibitor (AI) resistance share similarities with tamoxifen resistance, especially in terms of growth factor pathway upregulation. The enhanced activity of growth factors such as MAPK can result in oestrogen‐independent phosphorylation and activation of ERα. In addition to growth factor signalling, interferon response genes and anti‐apoptotic proteins have also been shown to have increased expression in AI‐resistant cells. AIB1, amplified in breast cancer 1; FGFR1, fibroblast growth factor receptor 1; HER2, human epidermal growth factor receptor 2; IGFR1, insulin‐like growth factor receptor 1. Reprinted from []. Copyright © 2015 Breast Cancer Research volume
